MNXR99431: fatty acid synthase - dimethyl arachic acid

Reaction: Methyl stearate (MNXM106625) + (S)-methylmalonyl-CoA (MNXM1107904) + 2 NADPH (MNXM738702) = CO2 (MNXM13) + 2 NADP(+) (MNXM5) + CoA (MNXM727276) + Di-methyl arachic acid (MNXM7282) + H2O (WATER)
Not balanced or not checked.

The same reaction in each source database:
- BiGG FASm1801: CO2 CO2 + Coenzyme A + H2O H2O + 2 Nicotinamide adenine dinucleotide phosphate + Di-methyl arachic acid = 3 H+ + (S)-Methylmalonyl-CoA + 2 Nicotinamide adenine dinucleotide phosphate - reduced + Methyl octadecanoate
- ModelSEED rxn10735 (fatty acid synthase - dimethyl arachic acid; FASm1801): 2 NADPH + 3 H+ + D-methylmalonyl-CoA + methyl octadecanoate = H2O + 2 NADP + CoA + CO2 + di-methyl arachic acid
